PRIM2 (primase, DNA, polypeptide 2 (58kDa))
Signalling relations curated in SPIKE. Organism: Homo sapiens.

- Member of: Primase (complex)
- Interacts with: POLA2 (Y2H) [PMID 17145710]; YWHAZ [PMID 15161933]; POLA1 (Y2H) [PMID 17145710]; RPA1 (IP) [PMID 17673209]